EYA2 (Homo sapiens): relations recorded in Comparative Toxicogenomics Database
Pathway Commons computed the links between genes from records about chemicals. Many just mean that two genes share a chemical or a treatment in the cited papers.

EYA2 has its expression controlled by NOG [PMID 27188386].
EYA2 is affected by (-)-epigallocatechin 3-gallate [PMID 22079256]; 2,3,7,8-tetrachlorodibenzodioxine [PMID 21570461, 22298810]; CGP 52608 [PMID 28238834]; N-Nitrosopyrrolidine [PMID 32234424]; O-methyleugenol [PMID 32234424]; Resveratrol [PMID 23557933]; Selenium [PMID 19244175]; Vitamin E [PMID 19244175]; acrylamide [PMID 32763439]; aflatoxin B1 [PMID 22100608, 23630614, 30157460]; all-trans-retinoic acid [PMID 16604517, 20530235, 23830798]; benzbromarone [PMID 22545090]; benzo[a]pyrene [PMID 21839799, 27901495, 32234424]; bisphenol A [PMID 31601247]; bisphenol F [PMID 31601247]; cadmium atom [PMID 31082426, 35301059]; carbamazepine [PMID 25979313]; chromium(6+) [PMID 30690063]; cyclosporin A [PMID 20106945]; dorsomorphin [PMID 27188386]; fulvestrant [PMID 31601247]; methylmercury chloride [PMID 28001369]; nickel atom [PMID 24768652, 25583101]; nickel sulfate [PMID 22714537]; paracetamol [PMID 26690555].
EYA2 is affected by phenylmercury acetate [PMID 26272509, 27188386]; potassium chromate [PMID 22079256, 22714537]; sodium arsenite [PMID 22714537, 28589171]; trichostatin A [PMID 24935251]; valproic acid [PMID 23179753, 24383497, 25979313].
EYA2 is in a complex with RORA.